Text mining of the figure suggests these Homo sapiens genes: EGFR, GSK3B, BCL2, MCL1, CASP3

Caption: Cross-talk of the mitogen-activated protein kinase (MAPK)/ERK signaling pathway and mechanism of cell death induction through the ERK-Hippo interplay.
Paper: Targeting ERK-Hippo Interplay in Cancer Therapy. Karel Vališ, et al. Int J Mol Sci. 2020 May;21(9):3236. PMC7247570, F3
Pathway figure: Cross-talk of the mitogen-activated protein kinase (MAPK)/ERK signaling pathway and mechanism of cell death induction through the ERK-Hippo interplay
